Organism: Sulfurovum sp. (strain NBC37-1)

Sub-pathway: L-tryptophan from chorismate
Step 3 of 5: N-(5'-phosphoribosyl)anthranilate isomerase, gene trpF (SUN_2155), UniProt A6QC86, EC 5.3.1.24
  N-(5-phospho-beta-D-ribosyl)anthranilate = 1-(2-carboxyphenylamino)-1-deoxy-D-ribulose 5-phosphate [RHEA:21540]
  Evidence for the pathway: by sequence model

Pathway: L-tryptophan biosynthesis (amino-acid biosynthesis) in Sulfurovum sp. (strain NBC37-1).
